# Nedometinib (USAN/INN)
KEGG drug D13039

Properties
* Formula: C17H16FIN4O3
* Exact mass: 470.0251
* Mol weight: 470.24

Efficacy
* Antineoplastic, Mitogen-activated extracellular signal-regulated kinase (MEK) inhibitor

Targets
* MAP2K (MEK)

Pathways of the targets
* MAPK signaling pathway (hsa04010)
* ErbB signaling pathway (hsa04012)
* Ras signaling pathway (hsa04014)
* Pathways in cancer (hsa05200)

Class
* Antineoplastic
* DG03137  MEK inhibitor

Classification
* Drug groups > Antineoplastic > DG03137  MEK inhibitor
* Target-based classification of drugs > Protein kinases > Serine/threonine kinases > STE group > MAP2K (MEK)

Comment
* Treatment of cutaneous neurofibromas (cNF) in patients with neurofibromatosis type 1(NF1)

Cross-references
* CAS: 2252314-46-6
* PubChem: 505917312
